Organism: Campylobacter hominis (strain ATCC BAA-381 / DSM 21671 / CCUG 45161 / LMG 19568 / NCTC 13146 / CH001A)

Sub-pathway: chorismate from D-erythrose 4-phosphate and phosphoenolpyruvate
Step 2 of 7: 3-dehydroquinate synthase, gene aroB (CHAB381_1074), UniProt A7I291, EC 4.2.3.4
  7-phospho-2-dehydro-3-deoxy-D-arabino-heptonate = 3-dehydroquinate + phosphate [RHEA:21968]
  Cofactors: Co(2+), Zn(2+), NAD(+)
  Location: Cytoplasm
  Evidence for the pathway: by sequence model
Step 3 of 7: 3-dehydroquinate dehydratase, gene aroQ (CHAB381_1211), UniProt A7I2M4, EC 4.2.1.10
  3-dehydroquinate = 3-dehydroshikimate + H2O [RHEA:21096]
  Function: Catalyzes a trans-dehydration via an enolate intermediate.
  Evidence for the pathway: by sequence model
Step 6 of 7: 3-phosphoshikimate 1-carboxyvinyltransferase, gene aroA (CHAB381_0484), UniProt A7I0N1, EC 2.5.1.19
  3-phosphoshikimate + phosphoenolpyruvate => 5-O-(1-carboxyvinyl)-3-phosphoshikimate + phosphate [RHEA:21256]
  Location: Cytoplasm
  Function: Catalyzes the transfer of the enolpyruvyl moiety of phosphoenolpyruvate (PEP) to the 5-hydroxyl of shikimate-3-phosphate (S3P) to produce enolpyruvyl shikimate-3-phosphate and inorganic phosphate.
  Evidence for the pathway: by sequence model
Step 7 of 7: Chorismate synthase, gene aroC (CHAB381_0114), UniProt A7HZN6, EC 4.2.3.5
  5-O-(1-carboxyvinyl)-3-phosphoshikimate = chorismate + phosphate [RHEA:21020]
  Cofactors: FMNH2
  Evidence for the pathway: by sequence model

Pathway: chorismate biosynthesis (metabolic intermediate biosynthesis) in Campylobacter hominis (strain ATCC BAA-381 / DSM 21671 / CCUG 45161 / LMG 19568 / NCTC 13146 / CH001A).
